Prss41 (MGI:MGI:1918253)
Organism: Mus musculus
Type: Gene Ontology causal activity model

Other statements:
- Prss41 (located in plasma membrane) [PMID 16143303]